3-chloro-6-hydroxypyridine-2,5-dione (cpd32536) in ModelSEED biochemistry

formula C5HClNO3, charge -1, mass 159.529; SMILES O=C1[CH-]C(=O)C(Cl)=NC1=O; InChIKey MSACGESTEMINKX-UHFFFAOYSA-N

MetaCyc CPD-16807

Formed in:
- O2 + FADH2 + 3,6-dichloropyridine-2,5-diol => H2O + FAD + H+ + Cl- + 3-chloro-6-hydroxypyridine-2,5-dione (rxn58989)
- NAD + 6-chloropyridine-2,3,5-triol <=> NADH + H+ + 3-chloro-6-hydroxypyridine-2,5-dione (rxn59938)
Consumed in:
- 2 H+ + Cl- + 3-chloro-6-hydroxypyridine-2,5-dione => H2O + 3,6-dichloropyridine-2,5-dione (rxn40689)
- H2O + 3-chloro-6-hydroxypyridine-2,5-dione <=> H+ + Cl- + 3,6-dihydroxypyridine-2,5-dione (rxn48434)